Ortholog: vinorine synthase
KEGG ortholog K12694
EC: 2.3.1.160

## Reactions catalysed
  Acetyl-CoA + 16-Epivellosimine <=> CoA + Vinorine (R05876)

## Pathways
  Indole alkaloid biosynthesis (map00901)
  Metabolic pathways (map01100)
  Biosynthesis of secondary metabolites (map01110)

## Modules
  Ajmaline biosynthesis, geissoschizine => ajmaline (M00979)

## Functional classification
  Enzymes > 2. Transferases > 2.3  Acyltransferases > 2.3.1  Transferring groups other than aminoacyl groups > 2.3.1.160  vinorine synthase

## Cross-references
  GO: 0050636

## References
  Bayer A et al. Acetyltransfer in natural product biosynthesis--functional cloning and molecular analysis of vinorine synthase. Bioorg Med Chem 12:2787-95 (2004) doi:10.1016/j.bmc.2004.02.029
